Compound: N-Acetyl-L-fucosamine
KEGG compound C21046
Also called: 2-Acetamido-2,6-dideoxy-L-galactopyranose

Properties:
- Formula: C8H15NO5
- Exact mass: 205.0950
- Mol weight: 205.21

Classification:
- Nucleotide sugars [br08020.html] > Monosaccharides vs nucleotides

Cross-references:
- PubChem: 254816271
- ChEBI: 181396
